iCHOv1: PYRIMIDINE BIOSYNTHESIS
Organism: Cricetulus griseus
1 reaction and 2 genes.

- GTP + Uridine => GDP + H+ + UMP in the cytosol. Uridine kinase (GTP:Uridine) (EC 2.7.1.48), encoded by Uck1 or Uck2.